HLA-DQA2: pathway-derived functional interactions
Reactome functional interaction network. Organism: Homo sapiens.

- HLA-DQA2 acts on [catalysis, same complex, shared input] ZAP70.
- HLA-DQA2 acts on [catalysis] GRAP2, LAT, LCP2, PLCG1, PRKCQ.
- HLA-DQA2 acts on and is acted on by [catalysis, same complex, shared input] CD247, CD3D, CD3E, CD3G, CD4, HLA-DPB1, HLA-DQB1, HLA-DQB2, HLA-DRB1, HLA-DRB3, HLA-DRB4, HLA-DRB5, LCK, TRAC, TRAV19, TRAV29DV5, TRAV8-4, TRBC1, TRBV12-3, TRBV7-9.
- HLA-DQA2 acts on and is acted on by [catalysis, shared input] HLA-DPA1, HLA-DQA1, HLA-DRA.
- HLA-DQA2 is acted on by [catalysis, same complex, shared input] DNM2.
- HLA-DQA2 is acted on by [catalysis] CD274, CSK, CTSD, CTSF, CTSL, CTSS, CTSV, LGMN, PAG1, PDCD1, PDCD1LG2, PTPN11, PTPN22, PTPN6.
- HLA-DQA2 is functionally linked, without direction, to [catalysis, inhibition] PTPRC, PTPRJ.
- HLA-DQA2 is functionally linked, without direction, to [same complex, shared input] AP1B1, AP1G1, AP1M1, AP1M2, AP1S1, AP1S2, AP1S3, AP2A1, AP2A2, AP2B1, AP2M1, AP2S1, ARF1, CANX, CD74, CLTA, CLTC, HLA-DMA, HLA-DMB, HLA-DOA, HLA-DOB, LAG3, SAR1B, SEC13, SEC23A, SEC24A, SEC24B, SEC24C, SEC24D, SEC31A, SH3GL2.
- HLA-DQA2 is functionally linked, without direction, to [shared input] ACTR10, ACTR1A, ACTR1B, CAPZA1, CAPZA2, CAPZA3, CAPZB, CENPE, DCTN1, DCTN2, DCTN3, DCTN4, DCTN5, DCTN6, DYNC1H1, DYNC1I1, DYNC1I2, DYNC1LI1, DYNC1LI2, DYNLL1, DYNLL2, KIF11, KIF15, KIF18A, KIF22, KIF23, KIF26A, KIF2A, KIF2B, KIF2C, KIF3A, KIF3B, KIF3C, KIF4A, KIF4B, KIF5A, KIFAP3, KLC1, KLC2, OSBPL1A, RAB7A, RACGAP1, RILP, SPTBN2.
- HLA-DQA2 is inhibited by (-) [inhibition] CD101.